Organism: Coxiella burnetii (strain RSA 331 / Henzerling II)

Member: Bifunctional protein FolD, gene folD (COXBURSA331_A0419), UniProt A9NB47, EC 1.5.1.5, 3.5.4.9
  (6R)-5,10-methylene-5,6,7,8-tetrahydrofolate + NADP(+) = (6R)-5,10-methenyltetrahydrofolate + NADPH [RHEA:22812]
  (6R)-5,10-methenyltetrahydrofolate + H2O = (6R)-10-formyltetrahydrofolate + H(+) [RHEA:23700]
  Function: Catalyzes the oxidation of 5,10-methylenetetrahydrofolate to 5,10-methenyltetrahydrofolate and then the hydrolysis of 5,10-methenyltetrahydrofolate to 10-formyltetrahydrofolate.
  Evidence for the pathway: by sequence model
Member: Serine hydroxymethyltransferase, gene glyA (COXBURSA331_A1580), UniProt A9N8T8, EC 2.1.2.1
  (6R)-5,10-methylene-5,6,7,8-tetrahydrofolate + glycine + H2O = (6S)-5,6,7,8-tetrahydrofolate + L-serine [RHEA:15481]
  Cofactors: pyridoxal 5'-phosphate
  Location: Cytoplasm
  Function: Catalyzes the reversible interconversion of serine and glycine with tetrahydrofolate (THF) serving as the one-carbon carrier. This reaction serves as the major source of one-carbon groups required for the biosynthesis of purines, thymidylate, methionine, and other important biomolecules. Also exhibits THF-independent aldolase activity toward beta-hydroxyamino acids, producing glycine and aldehydes, via a retro-aldol mechanism.
  Evidence for the pathway: by sequence model

Pathway: tetrahydrofolate interconversion (one-carbon metabolism) in Coxiella burnetii (strain RSA 331 / Henzerling II).
